An enzyme

Reaction:
- ATP + jasmonate + an L-amino acid = AMP + diphosphate + a jasmonoyl-L-amino acid

Reactions in KEGG:
- ATP + (-)-Jasmonic acid + L-Amino acid <=> AMP + Diphosphate + Jasmonoyl-L-amino acid (R11950)

Substrates:
- ATP; jasmonate; L-amino acid

Products:
- AMP; diphosphate; jasmonoyl-L-amino acid

Name of this enzyme: jasmonoyl---L-amino acid ligase
EC 6.3.2.52
Class: Ligases > Forming carbon-nitrogen bonds > Acid-D-amino-acid ligases (peptide synthases)
Systematic name: jasmonate:L-amino acid ligase
Also called: JAR1 (gene name); JAR4 (gene name); JAR6 (gene name); jasmonoyl---L-amino acid synthetase

Comment:
- Two jasmonoyl-L-amino acid synthetases have been described from Nicotiana attenuata [3] and one from Arabidopsis thaliana [1]. The N. attenuata enzymes generate jasmonoyl-L-isoleucine, jasmonoyl-L-leucine, and jasmonoyl-L-valine. The enzyme from A. thaliana could catalyse the addition of many different amino acids to jasmonate in vitro [1,4,5]. While the abundant form of jasmonate in plants is (-)-jasmonate, the active form of jasmonoyl-L-isoleucine is (+)-7-iso-jasmonoyl-L-isoleucine.

Orthologs:
- jasmonic acid-amino synthetase (JAR1_4_6, K14506): Arabidopsis JAR1

History:
- EC 6.3.2.52 created 2018, modified 2019

References:
- Staswick PE and Tiryaki I. The oxylipin signal jasmonic acid is activated by an enzyme that conjugates it to isoleucine in Arabidopsis. Plant Cell 16:2117-27 (2004) PMID:15258265
- Kang JH et al. Silencing threonine deaminase and JAR4 in Nicotiana attenuata impairs jasmonic acid-isoleucine-mediated defenses against Manduca sexta. Plant Cell 18:3303-20 (2006) PMID:17085687
- Wang L et al. Independently silencing two JAR family members impairs levels of trypsin proteinase inhibitors but not nicotine. Planta 226:159-67 (2007) PMID:17273867
- Guranowski A et al. Substrate specificity and products of side-reactions catalyzed by jasmonate:amino acid synthetase (JAR1). FEBS Lett 581:815-20 (2007) PMID:17291501
- Suza WP and Staswick PE. The role of JAR1 in Jasmonoyl-L: -isoleucine production during Arabidopsis wound  response. Planta 227:1221-32 (2008) PMID:18247047
